A compound

## Properties
  Formula: C21H18O7
  Exact mass: 382.1053
  Mol weight: 382.3634

## Reactions
  this compound + Oxygen <=> Aklanonate + H2O (R06679, EC 1.13.12.-)
  7,9,12-Decaketide intermediate 6 <=> this compound (R09326)

## Pathways
  Biosynthesis of type II polyketide products (map01057)
  Metabolic pathways (map01100)
  Biosynthesis of secondary metabolites (map01110)

## Modules
  Nogalavinone/aklavinone biosynthesis, deoxynogalonate/deoxyaklanonate => nogalavinone/aklavinone (M00781)

Name of this compound: 12-Deoxyaklanonic acid
KEGG compound C12420

## Cross-references
  PubChem: 582810
  ChEBI: 31054
  3DMET: B04500
  NIKKAJI: J679.239A
